formate:quinone oxidoreductase
KEGG reaction R09494

Equation:
Formate + Quinone <=> CO2 + Hydroquinone

Compounds:
  CO2 (C00011, CO2)
  Formate (C00058, CH2O2)
  Quinone (C15602)
  Hydroquinone (C15603)

Substrate-product pairs:
  CO2 / Formate (RC02796)

Enzymes:
  formate dehydrogenase-N (EC 1.17.5.3)

Cross-references:
  RHEA: 48595
